Pathway: glycolate biosynthesis
Organism: Rhodobacter capsulatus (Rhodopseudomonas capsulata)

Class: Organic acid metabolism

Sub-pathway: glycolate from 2-phosphoglycolate
Step 1 of 1: Phosphoglycolate phosphatase, gene cbbZ, UniProt O33512, EC 3.1.3.18
  2-phosphoglycolate + H2O = glycolate + phosphate [RHEA:14369]
  Cofactors: Mg(2+)
